Curated chemical-gene interactions, Comparative Toxicogenomics Database
Organism: Gallus gallus

Interactions in context:
- the compound binds to and results in increased activity of AR protein (PMID 33049310)
- the compound binds to and results in increased activity of ESR1 protein (PMID 33049310)

Compound: propylparaben (MeSH C006068)
